Biosynthetic pathway of LM (A) and LAM (B) biogenesis in Corynebacterineae
Lipoarabinomannan biosynthesis in Corynebacterineae: the interplay of two α(1→2)-mannopyranosyltransferases MptC and MptD in mannan branching. Arun K Mishra, et al. Mol Microbiol. 2011 Jun;80(5):1241-1259. PMC3123699, F9

Biosynthetic pathway of LM (A) and LAM (B) biogenesis in Corynebacterineae. Cg-LM biosynthesis initially involves the formation of the α(1→6) mannan backbone by MptB, followed by α(1→2)-Manp branching by MptC (or MptD). This biosynthetic precursor would then be the substrate for further α(1→6)-Manp elongation by MptA, followed by α(1→2)-Manp branching by MptD (or MptC) to afford initially Cg-LM (A). Further extension by MptA along with additional GT-C glycosyltransferases further modify the α(1→6)-mannan backbone. These GT-Cs include MptC/D and MptE (formation of the dimannoside side-chain), and AftE/MptC/D and formation of Araf-Manp side-chains (B).
